Curated chemical-gene interactions, Comparative Toxicogenomics Database
Organism: Homo sapiens

The compound binds to protein:
- NQO2 (PMID 18996184)

Interactions in context:
- NQO2 protein results in increased reduction of the compound (PMID 18996184)
- Quercetin inhibits the reaction [NQO2 protein results in increased reduction of the compound] (PMID 18996184)

Compound: estradiol-3,4-quinone (MeSH C500988)
